Curated chemical-gene interactions, Comparative Toxicogenomics Database
Organism: Homo sapiens

Effects on cell and tissue processes:
- [Cadmium affects cellular metabolic process] which affects the abundance of the compound, in Granulosa Cells, Cell Line, Tumor (PMID 38290317)

Compound: leucyl-phenylalanine (MeSH C119108)
